Causal activity model. Organism: Mus musculus.

1. transporter activity, enabled by Abcg2 [direct assay: PMID 26465636]
   occurs in: capillary [PMID 26465636]
2. activity of Ppara [mutant phenotype: PMID 26465636]
   is causally upstream of or within step 3 (gene expression) [mutant phenotype: PMID 26465636]
3. gene expression
   input: Abcg2 [PMID 26465636]
   blood–brain barrier brain capillaries
4. activity of Abcg2 [direct assay: PMID 26465636]
   is causally upstream of or within transport across blood-brain barrier [direct assay: PMID 26465636]
5. activity of Abcg2 [direct assay: PMID 26465636]
   is causally upstream of or within xenobiotic transport [direct assay: PMID 26465636]
Other statements:
- Abcg2
- Ppara
- gene expression
- molecular_function

Gene products: Abcg2, Ppara

Model: Abcg2, Pparalpha mouse PMID:26465636